1,5-diaminoanthraquinone
Homo sapiens, Comparative Toxicogenomics Database, MeSH C525003

Interactions in context:
- 1,5-diaminoanthraquinone binds to and results in increased activity of ESR1 protein (PMID 20707409)
